Organism: Pseudomonas savastanoi pv. phaseolicola (strain 1448A / Race 6) (Pseudomonas syringae pv. phaseolicola (strain 1448A / Race 6))

Sub-pathway: sn-glycerol 3-phosphate from glycerol
Step 1 of 1: Glycerol kinase, gene glpK (PSPPH_3899), UniProt Q48F01, EC 2.7.1.30
  glycerol + ATP = sn-glycerol 3-phosphate + ADP + H(+) [RHEA:21644]
  Regulation: Inhibited by fructose 1,6-bisphosphate (FBP).
  Evidence for the pathway: by sequence model

Pathway: glycerol degradation via glycerol kinase pathway (polyol metabolism) in Pseudomonas savastanoi pv. phaseolicola (strain 1448A / Race 6) (Pseudomonas syringae pv. phaseolicola (strain 1448A / Race 6)).
